A glycan

## Properties
  Mass: 3757.4
  Composition: (Gal)5 (GlcNAc)7 (LFuc)1 (Man)3 (Neu5Ac)3

The glycan described above: (Gal)5 (GlcNAc)7 (LFuc)1 (Man)3 (Neu5Ac)3
KEGG glycan G05213

## Cross-references
  CCSD
  GlyTouCan: G44515AZ
  JCGGDB: JCGG-STR011499
